Executable_file_for_CaSQ_derived_mast_cell_activation_model_BCC (SBML model, repository soli/trap-spaces-as-siphons)


Species
- LAT1/Gads/SLP-76/Vav1/Btk/slash_PLCG1/Grb2/Shc/SOS_complex: symbol csa5; levels 0-1; Reactome REACT_999; refseq NP_003020.2; refseq NP_001123512.1; KEGG hsa:6464; refseq NP_892113.4; hgnc HGNC:10840; GeneID 6464; refseq NP_001123513.1
- SOS/Grb2/Shc_complex: symbol csa4; levels 0-1; Ensembl ENSG00000177885; hgnc 4566; refseq NM_002086; UniProt P62993 GRB2; hgnc GRB2; GeneID 2885; Reactome REACT_999; refseq NP_003020.2
- LAT2/Grb2/Shc/SOS/H-RAS/RAF1_complex: symbol csa50; levels 0-1; hgnc 12749; refseq NM_014146; UniProt Q9GZY6 LAT2; hgnc LAT2; GeneID 7462; Ensembl ENSG00000086730; Reactome REACT_999; refseq NP_003020.2
- LAT2/Grb2/Shc/SOS_complex: symbol csa48; levels 0-1; Ensembl ENSG00000177885; hgnc 4566; refseq NM_002086; UniProt P62993 GRB2; hgnc GRB2; GeneID 2885; Reactome REACT_999; refseq NP_003020.2
- PIP3/Akt_complex: symbol csa33; levels 0-1; CHEBI:16618
- LAT2/Grb2Gab2/PI3K_complex: symbol csa45; levels 0-1; hgnc 12749; refseq NM_014146; UniProt Q9GZY6 LAT2; hgnc LAT2; GeneID 7462; Ensembl ENSG00000086730; Ensembl ENSG00000177885; hgnc 4566
- LAT1/Gads/SLP-76/Vav1/Btk/slash_PLCG1/Grb2/Shc/SOS/H-RAS/RAF-1_complex: symbol csa17; levels 0-1; Ensembl ENSG00000132155; refseq NM_002880; hgnc RAF1; GeneID 5894; UniProt P04049 RAF1; hgnc 9829; Reactome REACT_999; refseq NP_003020.2
- Dok1/RasGAP_complex: symbol csa39; levels 0-1; fixed; hgnc 2990; UniProt Q99704 DOK1; refseq NM_001381; hgnc DOK1; Ensembl ENSG00000115325; GeneID 1796
- LAT1/Gads/SLP-76/Vav1/Btk/slash_PLCG1/Grb2/Shc/SOS/H-RAS_complex: symbol csa16; levels 0-1; Reactome REACT_999; refseq NP_003020.2; refseq NP_001123512.1; KEGG hsa:6464; refseq NP_892113.4; hgnc HGNC:10840; GeneID 6464; refseq NP_001123513.1
- LAT1/Gads/SLP-76/Vav1/Btk/slash_PLCG1/Grb2/Shc/SOS/Rac1/PAK2_complex: symbol csa22; levels 0-1; Reactome REACT_999; refseq NP_003020.2; refseq NP_001123512.1; KEGG hsa:6464; refseq NP_892113.4; hgnc HGNC:10840; GeneID 6464; refseq NP_001123513.1
- DAG/RASGRP1/Ca2+_complex: symbol csa47; levels 0-1; UniProt O95267 RASGRP1; hgnc RASGRP1; hgnc 9878; Ensembl ENSG00000172575; refseq NM_005739; GeneID 10125; CHEBI:29108
- FcGRIIB/SHIP-1/Shc/Grb2_space_and_space_Dok1/RasGAP_complex: symbol csa41; levels 0-1; Reactome REACT_999; refseq NP_003020.2; refseq NP_001123512.1; KEGG hsa:6464; refseq NP_892113.4; hgnc HGNC:10840; GeneID 6464; refseq NP_001123513.1
- FceRI/Syk_complex_Cytosol: symbol csa12; levels 0-1
- Calmodulin/Calcineurin_complex: symbol csa20; levels 0-1
- DAG/RASGRP1_complex: symbol csa46; levels 0-1; UniProt O95267 RASGRP1; hgnc RASGRP1; hgnc 9878; Ensembl ENSG00000172575; refseq NM_005739; GeneID 10125
- Jun-Fos_complex: symbol csa52; levels 0-1; hgnc 3796; Ensembl ENSG00000170345; refseq NM_005252; UniProt P01100 FOS; GeneID 2353; hgnc FOS
- Ca2+slash_DAG/RASGRP1/RAS/C-RAF_complex: symbol csa23; levels 0-1; CHEBI:29108; UniProt O95267 RASGRP1; hgnc RASGRP1; hgnc 9878; Ensembl ENSG00000172575; refseq NM_005739; GeneID 10125; Ensembl ENSG00000132155
- FceRI/Syk_complex_Cytosol: symbol csa11; levels 0-1; Ensembl ENSG00000165025; refseq NM_001135052; UniProt P43405 SYK; hgnc SYK; GeneID 6850; hgnc 11491
- Cbp/Csk_complex: symbol csa30; levels 0-1; hgnc CSK; GeneID 1445; Ensembl ENSG00000103653; hgnc 2444; refseq NM_004383; UniProt P41240 CSK
- LAT2/Grb2/Shc/SOS/H-RAS_complex: symbol csa49; levels 0-1; hgnc 12749; refseq NM_014146; UniProt Q9GZY6 LAT2; hgnc LAT2; GeneID 7462; Ensembl ENSG00000086730; Reactome REACT_999; refseq NP_003020.2
- FcGRIIB/SHIP-1/Shc/Grb2_complex: symbol csa42; levels 0-1; Reactome REACT_999; refseq NP_003020.2; refseq NP_001123512.1; KEGG hsa:6464; refseq NP_892113.4; hgnc HGNC:10840; GeneID 6464; refseq NP_001123513.1
- I_kappa_Beta/NF-kappa_B_complex: symbol csa19; levels 0-1
- PKC_space_Theta/space_DAG_complex: symbol csa15; levels 0-1
- PIP2_simple_molecule: symbol sa89; levels 0-1; fixed; CHEBI:18348
- Ca2+_ion_Cytosol: symbol sa155; levels 0-1; CHEBI:29108
- Fyn_phosphorylated_palmytoylated: symbol sa242; levels 0-1; fixed; hgnc FYN; GeneID 2534; UniProt P06241 FYN; refseq NM_002037; Ensembl ENSG00000010810; hgnc 4037
- c-JUN_phosphorylated_nucleus: symbol sa343; levels 0-1
- IKK-Beta_phosphorylated: symbol sa110; levels 0-1
- RASGRP1: symbol sa321; levels 0-1; fixed; UniProt O95267 RASGRP1; hgnc RASGRP1; hgnc 9878; Ensembl ENSG00000172575; refseq NM_005739; GeneID 10125
- MEK2(MAP2K2)_phosphorylated: symbol sa162; levels 0-1
- Btk_phosphorylated_Cytosol: symbol sa243; levels 0-1; hgnc 1133; Ensembl ENSG00000010671; UniProt Q06187 BTK; GeneID 695; refseq NM_000061; hgnc BTK
- Lyn_phosphorylated_palmytoylated: symbol sa72; levels 0-1; hgnc 6735; refseq NM_002350; Ensembl ENSG00000254087; hgnc LYN; GeneID 4067; UniProt P07948 LYN
- I-kB_phosphorylated: symbol sa138; levels 0-1
- FceRI_phosphorylated_phosphorylated: symbol sa69; levels 0-1
- Rac1: symbol sa178; levels 0-1; fixed; GeneID 5879; hgnc RAC1; hgnc 9801; refseq NM_018890; Ensembl ENSG00000136238; UniProt P63000 RAC1
- LAT2_phosphorylated_palmytoylated: symbol sa301; levels 0-1; hgnc 12749; refseq NM_014146; UniProt Q9GZY6 LAT2; hgnc LAT2; GeneID 7462; Ensembl ENSG00000086730
- NF-kappa_B_nucleus: symbol sa141; levels 0-1
- Erk(MAPK1/3)_phosphorylated: symbol sa164; levels 0-1
- MEK1(MAP2K1)_phosphorylated: symbol sa160; levels 0-1
- SHIP-1_phosphorylated: symbol sa298; levels 0-1
- CRAC: symbol sa153; levels 0-1; fixed
- Elk1_phosphorylated: symbol sa166; levels 0-1; hgnc 3321; Ensembl ENSG00000126767; UniProt P19419 ELK1; GeneID 2002; refseq NM_005229; hgnc ELK1
- SLP-76: symbol sa31; levels 0-1; fixed; Ensembl ENSG00000043462; refseq NM_005565; GeneID 3937; hgnc 6529; UniProt Q13094 LCP2; hgnc LCP2
- cCbl: symbol sa354; levels 0-1; fixed
- Cbp/PAG_palmytoylated: symbol sa235; levels 0-1; fixed
- RAF1: symbol sa125; levels 0-1; fixed; Ensembl ENSG00000132155; refseq NM_002880; hgnc RAF1; GeneID 5894; UniProt P04049 RAF1; hgnc 9829
- Btk: symbol sa94; levels 0-1; fixed; hgnc 1133; Ensembl ENSG00000010671; UniProt Q06187 BTK; GeneID 695; refseq NM_000061; hgnc BTK
- LAT1_phosphorylated_phosphorylated_phosphorylated_phosphorylated_palmytoylated: symbol sa67; levels 0-1
- Gab2: symbol sa238; levels 0-1; fixed; Ensembl ENSG00000033327; hgnc 14458; GeneID 9846; UniProt Q9UQC2 GAB2; hgnc GAB2; refseq NM_080491
- Bcr: symbol sa355; levels 0-1; fixed; GeneID 613; Ensembl ENSG00000186716; hgnc 1014; hgnc BCR; UniProt P11274 BCR; refseq NM_004327
- H-RAS: symbol sa124; levels 0-1; fixed
- IP3_simple_molecule_Cytosol: symbol sa91; levels 0-1; CHEBI:16595
- c-JUN_phosphorylated_nucleus: symbol sa200; levels 0-1
- MEK4(MAP2K4)_phosphorylated: symbol sa196; levels 0-1
- Fyn_phosphorylated_phosphorylated_palmytoylated: symbol sa303; levels 0-1; hgnc FYN; GeneID 2534; UniProt P06241 FYN; refseq NM_002037; Ensembl ENSG00000010810; hgnc 4037
- NF-kappa_B_Cytosol: symbol sa140; levels 0-1
- PLCG1_phosphorylated: symbol sa97; levels 0-1; hgnc 9065; hgnc PLCG1; refseq NM_182811; UniProt P19174 PLCG1; GeneID 5335; Ensembl ENSG00000124181
- DAG_simple_molecule: symbol sa90; levels 0-1
- Fc_gamma_RIIB_phosphorylated: symbol sa274; levels 0-1
- MKK7(MAP2K7)_phosphorylated: symbol sa194; levels 0-1
- Ca2+space_channel: symbol sa100; levels 0-1
- Fos_phosphorylated: symbol sa347; levels 0-1; hgnc 3796; Ensembl ENSG00000170345; refseq NM_005252; UniProt P01100 FOS; GeneID 2353; hgnc FOS
- Shc: symbol sa27; levels 0-1; fixed; Reactome REACT_999; refseq NP_003020.2; refseq NP_001123512.1; KEGG hsa:6464; refseq NP_892113.4; hgnc HGNC:10840; GeneID 6464; refseq NP_001123513.1
- Ca2+_ion_Cytosol: symbol sa102; levels 0-1; CHEBI:29108
- JNK_phosphorylated: symbol sa198; levels 0-1
- PKC_space_Theta: symbol sa105; levels 0-1; fixed
- GRAP2: symbol sa40; levels 0-1; fixed; refseq NM_004810; hgnc GRAP2; hgnc 4563; Ensembl ENSG00000100351; UniProt O75791 GRAP2; GeneID 9402
- NFAT_nucleus: symbol sa145; levels 0-1
- Btk_phosphorylated_Cytosol: symbol sa103; levels 0-1; fixed; hgnc 1133; Ensembl ENSG00000010671; UniProt Q06187 BTK; GeneID 695; refseq NM_000061; hgnc BTK
- NFAT_Cytosol: symbol sa143; levels 0-1
- IP3_simple_molecule_Cytosol: symbol sa147; levels 0-1; CHEBI:16595
- MEKK1(MAP3K1)_phosphorylated: symbol sa192; levels 0-1
- Syk: symbol sa88; levels 0-1; fixed; Ensembl ENSG00000165025; refseq NM_001135052; UniProt P43405 SYK; hgnc SYK; GeneID 6850; hgnc 11491

Logical rules
- LAT1/Gads/SLP-76/Vav1/Btk/slash_PLCG1/Grb2/Shc/SOS_complex: level 1 if sa94 = 1 and csa11 = 1 or sa67 = 1 and csa4 = 1 or sa67 = 1 and sa40 = 1 or sa31 = 1 and csa11 = 1; otherwise 0
   inputs: Btk (activates), FceRI/Syk_complex_Cytosol (csa11) (activates), LAT1_phosphorylated_phosphorylated_phosphorylated_phosphorylated_palmytoylated (activates), SOS/Grb2/Shc_complex (activates), GRAP2 (activates), SLP-76 (activates)
   PMID 1234567
   References_begin: Phoshorylated Btk is recruited into the signalosome by SLP-76, recruited Btk then phosphorylates and activates PLC-γ PMID:19909365, PMID:20610546 References_end References_begin: Y783 is phosphorylated before LAT Y132, suggesting that PLCγ-1 associates with the Gads/SLP-76/Itk complex before binding to pY132 (Houtman et al.2005) PLCγ-1, Grb2 and Gads bind directly to LAT phosphotyrosine motifs . PLCγ-1 association with LAT is stabilized by Gads binding to LAT (Zhu et al.2003). PLCγ-1 stabilizes the binding of Grb2 to LAT1 (Hartgroves et al. 2003). PMID:20610546, PMID:12496416
- SOS/Grb2/Shc_complex: level 1 if csa39 = 0 or sa355 = 1 and sa164 = 0 or (sa72 = 1 or csa11 = 1) and sa27 = 1; otherwise 0
   inputs: Dok1/RasGAP_complex (inhibits), Erk(MAPK1/3)_phosphorylated (inhibits), Bcr (activates), Shc (activates), Lyn_phosphorylated_palmytoylated (activates), FceRI/Syk_complex_Cytosol (csa11) (activates)
   References_begin: Phosphorylation of Shc leads to the recruitment of Grb2 and SOS and thereby induces Ras activation (Baldari et al. 1999) PMID:19909365, PMID:10195419 References_end References_begin: Grb2 constitutively interacts with SOS Recruitment of Grb2 to activated receptors and membrane localized adapters brings SOS into close proximity to its substrate and leads to Ras activation and subsequently ERK activation PMID:19909365 References_end References_begin: Shc and SOS associate with LAT1/2 via Grb2 Shc also associates with ITAMs of FcεRI and becomes tyrosine phosphorylated in a Syk d
- LAT2/Grb2/Shc/SOS/H-RAS/RAF1_complex: level 1 if sa125 = 1 and csa49 = 1; otherwise 0
   inputs: RAF1 (activates), LAT2/Grb2/Shc/SOS/H-RAS_complex (activates)
- LAT2/Grb2/Shc/SOS_complex: level 1 if csa4 = 1 and sa301 = 1; otherwise 0
   inputs: SOS/Grb2/Shc_complex (activates), LAT2_phosphorylated_palmytoylated (activates)
- PIP3/Akt_complex: level 1 if sa355 = 1 or sa89 = 1 and csa45 = 1 and csa41 = 0; otherwise 0
   inputs: Bcr (activates), PIP2_simple_molecule (activates), LAT2/Grb2Gab2/PI3K_complex (activates), FcGRIIB/SHIP-1/Shc/Grb2_space_and_space_Dok1/RasGAP_complex (inhibits)
- LAT2/Grb2Gab2/PI3K_complex: level 1 if sa238 = 1 and sa242 = 1; otherwise 0
   inputs: Gab2 (activates), Fyn_phosphorylated_palmytoylated (activates)
- LAT1/Gads/SLP-76/Vav1/Btk/slash_PLCG1/Grb2/Shc/SOS/H-RAS/RAF-1_complex: level 1 if csa16 = 1 and sa125 = 1; otherwise 0
   inputs: LAT1/Gads/SLP-76/Vav1/Btk/slash_PLCG1/Grb2/Shc/SOS/H-RAS_complex (activates), RAF1 (activates)
- LAT1/Gads/SLP-76/Vav1/Btk/slash_PLCG1/Grb2/Shc/SOS/H-RAS_complex: level 1 if sa124 = 1 and csa5 = 1 and csa41 = 0; otherwise 0
   inputs: H-RAS (activates), LAT1/Gads/SLP-76/Vav1/Btk/slash_PLCG1/Grb2/Shc/SOS_complex (activates), FcGRIIB/SHIP-1/Shc/Grb2_space_and_space_Dok1/RasGAP_complex (inhibits)
- LAT1/Gads/SLP-76/Vav1/Btk/slash_PLCG1/Grb2/Shc/SOS/Rac1/PAK2_complex: level 1 if sa178 = 1 and csa5 = 1; otherwise 0
   inputs: Rac1 (activates), LAT1/Gads/SLP-76/Vav1/Btk/slash_PLCG1/Grb2/Shc/SOS_complex (activates)
- DAG/RASGRP1/Ca2+_complex: level 1 if csa46 = 1 and sa102 = 1; otherwise 0
   inputs: DAG/RASGRP1_complex (activates), Ca2+_ion_Cytosol (sa102) (activates)
- FcGRIIB/SHIP-1/Shc/Grb2_space_and_space_Dok1/RasGAP_complex: level 1 if csa39 = 1 and csa42 = 1; otherwise 0
   inputs: Dok1/RasGAP_complex (activates), FcGRIIB/SHIP-1/Shc/Grb2_complex (activates)
- FceRI/Syk_complex_Cytosol (csa12): level 1 if sa69 = 1 and sa88 = 1; otherwise 0
   inputs: FceRI_phosphorylated_phosphorylated (activates), Syk (activates)
   References_begin: Syk is recruited to the FcεRI References_end
- Calmodulin/Calcineurin_complex: level 1 if sa155 = 1 and sa102 = 1; otherwise 0
   inputs: Ca2+_ion_Cytosol (sa155) (activates), Ca2+_ion_Cytosol (sa102) (activates)
- DAG/RASGRP1_complex: level 1 if sa321 = 1 and sa90 = 1; otherwise 0
   inputs: RASGRP1 (activates), DAG_simple_molecule (activates)
- Jun-Fos_complex: level 1 if sa347 = 1 and sa200 = 1; otherwise 0
   inputs: Fos_phosphorylated (activates), c-JUN_phosphorylated_nucleus (sa200) (activates)
- Ca2+slash_DAG/RASGRP1/RAS/C-RAF_complex: level 1 if csa47 = 1 or sa124 = 1 or sa125 = 1; otherwise 0
   inputs: DAG/RASGRP1/Ca2+_complex (activates), H-RAS (activates), RAF1 (activates)
   RasGRP1 activates Golgi-associated Ras on this compartment. PMID:16488589
- FceRI/Syk_complex_Cytosol (csa11): level 1 if csa12 = 1 and sa164 = 1 and sa354 = 0 or csa12 = 1 and sa72 = 1; otherwise 0
   inputs: FceRI/Syk_complex_Cytosol (csa12) (activates), Erk(MAPK1/3)_phosphorylated (activates), cCbl (inhibits), Lyn_phosphorylated_palmytoylated (activates)
   References_begin: Syk is autophosphorylated PMID: References_end References_begin: Lyn phosphorylates Syk, on the lipid rafts PMID:19909635 References_end
- Cbp/Csk_complex: level 1 if sa235 = 1 and sa72 = 1; otherwise 0
   inputs: Cbp/PAG_palmytoylated (activates), Lyn_phosphorylated_palmytoylated (activates)
- LAT2/Grb2/Shc/SOS/H-RAS_complex: level 1 if sa124 = 1 and csa48 = 1 and csa41 = 0; otherwise 0
   inputs: H-RAS (activates), LAT2/Grb2/Shc/SOS_complex (activates), FcGRIIB/SHIP-1/Shc/Grb2_space_and_space_Dok1/RasGAP_complex (inhibits)
- FcGRIIB/SHIP-1/Shc/Grb2_complex: level 1 if sa274 = 1 and sa298 = 1; otherwise 0
   inputs: Fc_gamma_RIIB_phosphorylated (activates), SHIP-1_phosphorylated (activates)
- I_kappa_Beta/NF-kappa_B_complex: level 1 if sa110 = 1; otherwise 0
   inputs: IKK-Beta_phosphorylated (activates)
- PKC_space_Theta/space_DAG_complex: level 1 if sa90 = 1 and sa105 = 1; otherwise 0
   inputs: DAG_simple_molecule (activates), PKC_space_Theta (activates)
- Ca2+_ion_Cytosol (sa155): level 1 if sa153 = 1; otherwise 0
   inputs: CRAC (activates)
- c-JUN_phosphorylated_nucleus (sa343): level 1 if sa200 = 1; otherwise 0
   inputs: c-JUN_phosphorylated_nucleus (sa200) (activates)
- IKK-Beta_phosphorylated: level 1 if csa15 = 1; otherwise 0
   inputs: PKC_space_Theta/space_DAG_complex (activates)
- MEK2(MAP2K2)_phosphorylated: level 1 if csa17 = 1; otherwise 0
   inputs: LAT1/Gads/SLP-76/Vav1/Btk/slash_PLCG1/Grb2/Shc/SOS/H-RAS/RAF-1_complex (activates)
- Btk_phosphorylated_Cytosol (sa243): level 1 if sa242 = 1; otherwise 0
   inputs: Fyn_phosphorylated_palmytoylated (activates)
   Kinase
- Lyn_phosphorylated_palmytoylated: level 1 if sa354 = 0; otherwise 0
   inputs: cCbl (inhibits)
   References_begin: Lyn is phosphorylated on the lipid rafts PMID:9020144, PMID:12670955 References_end
- I-kB_phosphorylated: level 1 if csa19 = 1; otherwise 0
   inputs: I_kappa_Beta/NF-kappa_B_complex (activates)
- FceRI_phosphorylated_phosphorylated: level 1 if sa72 = 1; otherwise 0
   inputs: Lyn_phosphorylated_palmytoylated (activates)
- LAT2_phosphorylated_palmytoylated: level 1 if csa11 = 1 or sa72 = 1; otherwise 0
   inputs: FceRI/Syk_complex_Cytosol (csa11) (activates), Lyn_phosphorylated_palmytoylated (activates)
- NF-kappa_B_nucleus: level 1 if sa140 = 1; otherwise 0
   inputs: NF-kappa_B_Cytosol (activates)
- Erk(MAPK1/3)_phosphorylated: level 1 if sa160 = 1 and sa162 = 1; otherwise 0
   inputs: MEK1(MAP2K1)_phosphorylated (activates), MEK2(MAP2K2)_phosphorylated (activates)
- MEK1(MAP2K1)_phosphorylated: level 1 if csa17 = 1; otherwise 0
   inputs: LAT1/Gads/SLP-76/Vav1/Btk/slash_PLCG1/Grb2/Shc/SOS/H-RAS/RAF-1_complex (activates)
- SHIP-1_phosphorylated: level 1 if sa72 = 1; otherwise 0
   inputs: Lyn_phosphorylated_palmytoylated (activates)
- Elk1_phosphorylated: level 1 if sa164 = 1 or sa200 = 1 or sa198 = 1; otherwise 0
   inputs: Erk(MAPK1/3)_phosphorylated (activates), c-JUN_phosphorylated_nucleus (sa200) (activates), JNK_phosphorylated (activates)
- LAT1_phosphorylated_phosphorylated_phosphorylated_phosphorylated_palmytoylated: level 1 if csa11 = 1; otherwise 0
   inputs: FceRI/Syk_complex_Cytosol (csa11) (activates)
   References_begin: LAT1 is phosphorylated on the lipid rafts in a Syk mediated manner PMID:19909365 References_end
- IP3_simple_molecule_Cytosol (sa91): level 1 if (sa97 = 1 or csa5 = 1) and sa89 = 1; otherwise 0
   inputs: PIP2_simple_molecule (activates), PLCG1_phosphorylated (activates), LAT1/Gads/SLP-76/Vav1/Btk/slash_PLCG1/Grb2/Shc/SOS_complex (activates)
- c-JUN_phosphorylated_nucleus (sa200): level 1 if sa198 = 1; otherwise 0
   inputs: JNK_phosphorylated (activates)
- MEK4(MAP2K4)_phosphorylated: level 1 if sa192 = 1; otherwise 0
   inputs: MEKK1(MAP3K1)_phosphorylated (activates)
- Fyn_phosphorylated_phosphorylated_palmytoylated: level 1 if sa242 = 1 and csa30 = 1; otherwise 0
   inputs: Fyn_phosphorylated_palmytoylated (activates), Cbp/Csk_complex (activates)
- NF-kappa_B_Cytosol: level 1 if csa19 = 1; otherwise 0
   inputs: I_kappa_Beta/NF-kappa_B_complex (activates)
- PLCG1_phosphorylated: level 1 if sa103 = 1; otherwise 0
   inputs: Btk_phosphorylated_Cytosol (sa103) (activates)
- DAG_simple_molecule: level 1 if (sa97 = 1 or csa5 = 1) and sa89 = 1; otherwise 0
   inputs: PIP2_simple_molecule (activates), PLCG1_phosphorylated (activates), LAT1/Gads/SLP-76/Vav1/Btk/slash_PLCG1/Grb2/Shc/SOS_complex (activates)
- Fc_gamma_RIIB_phosphorylated: level 1 if sa72 = 1; otherwise 0
   inputs: Lyn_phosphorylated_palmytoylated (activates)
- MKK7(MAP2K7)_phosphorylated: level 1 if sa192 = 1; otherwise 0
   inputs: MEKK1(MAP3K1)_phosphorylated (activates)
- Ca2+space_channel: level 1 if sa147 = 1; otherwise 0
   inputs: IP3_simple_molecule_Cytosol (sa147) (activates)
- Fos_phosphorylated: level 1 if sa164 = 1; otherwise 0
   inputs: Erk(MAPK1/3)_phosphorylated (activates)
- Ca2+_ion_Cytosol (sa102): level 1 if sa100 = 1; otherwise 0
   inputs: Ca2+space_channel (activates)
- JNK_phosphorylated: level 1 if sa194 = 1 and sa196 = 1; otherwise 0
   inputs: MKK7(MAP2K7)_phosphorylated (activates), MEK4(MAP2K4)_phosphorylated (activates)
- NFAT_nucleus: level 1 if sa143 = 1; otherwise 0
   inputs: NFAT_Cytosol (activates)
- NFAT_Cytosol: level 1 if csa20 = 1; otherwise 0
   inputs: Calmodulin/Calcineurin_complex (activates)
- IP3_simple_molecule_Cytosol (sa147): level 1 if sa91 = 1; otherwise 0
   inputs: IP3_simple_molecule_Cytosol (sa91) (activates)
- MEKK1(MAP3K1)_phosphorylated: level 1 if csa22 = 1; otherwise 0
   inputs: LAT1/Gads/SLP-76/Vav1/Btk/slash_PLCG1/Grb2/Shc/SOS/Rac1/PAK2_complex (activates)